Complex: FHL2-CREB complex
Species: Homo sapiens
Database: CORUM
Description: FHL proteins differentially modulate CRE-dependent transcription in mammalian cells.
Functions: DNA binding; positive regulation of DNA-templated transcription
Cell line: COS cells
Purification: anti tag coimmunoprecipitation
Reference: PMID 11046156

Subunits (2):
- CREB1 (cAMP responsive element binding protein 1): Cyclic AMP-responsive element-binding protein 1
- FHL2 (four and a half LIM domains 2): Four and a half LIM domains protein 2
